Organism: Homo sapiens
Modification: phosphorylation

Substrates and sites (the sources may list a subunit or partner of the modifying enzyme):
EML4: Ser144 [REACH, SIGNOR, Sparser; PMID 31409757]; Ser146 [REACH, SIGNOR, Sparser; PMID 31409757]
KIF11: Ser1033 [PhosphoSite, REACH, SIGNOR; PMID 26615533, 29899413]
KIF14: Ser56 [PhosphoSite, SIGNOR; PMID 28630147]; Ser607 [PhosphoSite, SIGNOR; PMID 28630147]; Ser1217 [PhosphoSite, SIGNOR; PMID 28630147]; Ser1219 [PhosphoSite, SIGNOR; PMID 28630147]; Ser1220 [PhosphoSite, SIGNOR; PMID 28630147]
TERF1: Ser114 [PhosphoSite, REACH, RLIMS-P, SIGNOR, Sparser; PMID 28216227, 33364979]

Enzyme: NEK7
Protein name: Serine/threonine-protein kinase Nek7